Proposed schematic pathway of ectopic OR2H1 in sperm: the binding of methional to the OR2H1 receptor leads to the interaction of the receptor with a GTP-binding protein, Golf
Exploring OR2H1-Mediated Sperm Chemotaxis: Development and Application of a Novel Microfluidic Device. Fiorella Di Nicuolo, et al. Cells. 2025 Jul;14(13). PMC12248556, F6

Proposed schematic pathway of ectopic OR2H1 in sperm: the binding of methional to the OR2H1 receptor leads to the interaction of the receptor with a GTP-binding protein, Golf. This interaction, in turn, leads to the release of a GTP-coupled Gαolf subunit, which then stimulates adenylyl cyclase III (ACIII) to produce elevated levels of cyclic AMP (cAMP). The increase in cyclic AMP opens the Ca2+ channel (CatSper?), leading to an increase in intracellular Ca2+ concentration and depolarization of the cell membrane. This intracellular cascade modulates sperm chemotaxis. LIN: the linearity parameter; STR: the straightness parameter; WOB: the wobble index parameter
